Irani2015 - Genome-scale metabolic model of P.pastoris N-glycosylation (BioModels BIOMD0000001096): Biosynthesis of very long fatty acids
Organism: Komagataella pastoris
17 reactions and 6 genes.

1. 3-Docosanoyl-CoA reductase
   H+_H + NADPH_C21H30N7O17P3 + 3-Tetracosanoyl-CoA => NADP+_C21H28N7O17P3 + 3-Hydroxytetracosanoyl-CoA  (cytosol)

2. 3-Hydroxydocosanoyl-CoA dehydrogenase
   3-Hydroxytetracosanoyl-CoA => H2O_H2O + (2E)-Tetracosanoyl-CoA  (cytosol)
   Genes: PAS_chr3_0222

3. (2E)-Docosanoyl-CoA reductase
   H+_H + NADPH_C21H30N7O17P3 + (2E)-Tetracosanoyl-CoA => NADP+_C21H28N7O17P3 + Tetracosanoyl-CoA_C45H82N7O17P3S  (cytosol)
   Genes: PAS_chr4_0780

4. Eicosanoyl-CoA:malonyl-CoA C-acyltransferase
   Malonyl-CoA_C24H38N7O19P3S + Tetracosanoyl-CoA_C45H82N7O17P3S => CoA_C21H36N7O16P3S + CO2_CO2 + 3-Hexacosanoyl-CoA  (cytosol)
   Genes: (PAS_chr3_0602) or (PAS_chr3_0236) or (PAS_chr3_1250)

5. Stearoyl-CoA hydrolase
   ATP_C10H16N5O13P3 + CoA_C21H36N7O16P3S + Octadecanoic acid_C18H36O2 => Diphosphate_H4O7P2 + AMP_C10H14N5O7P + Stearoyl-CoA_C39H70N7O17P3S  (cytosol)
   Genes: PAS_chr2-1_0545

6. Stearoyl-CoA:malonyl-CoA C-acyltransferase
   Malonyl-CoA_C24H38N7O19P3S + Stearoyl-CoA_C39H70N7O17P3S => CoA_C21H36N7O16P3S + CO2_CO2 + 3-Eicosanoyl-CoA  (cytosol)
   Genes: (PAS_chr3_0602) or (PAS_chr3_0236) or (PAS_chr3_1250)

7. 3-Eicosanoyl-CoA reductase
   H+_H + NADPH_C21H30N7O17P3 + 3-Eicosanoyl-CoA => NADP+_C21H28N7O17P3 + 3-Hydroxyeicosanoyl-CoA  (cytosol)

8. 3-Hydroxyeicosanoyl-CoA dehydrogenase
   3-Hydroxyeicosanoyl-CoA => H2O_H2O + (2E)-Eicosanoyl-CoA  (cytosol)
   Genes: PAS_chr3_0222

9. (2E)-Eicosanoyl-CoA reductase
   H+_H + NADPH_C21H30N7O17P3 + (2E)-Eicosanoyl-CoA => NADP+_C21H28N7O17P3 + Eicosanoyl-CoA_C41H74N7O17P3S  (cytosol)
   Genes: PAS_chr4_0780

10. Eicosanoyl-CoA:malonyl-CoA C-acyltransferase
   Malonyl-CoA_C24H38N7O19P3S + Eicosanoyl-CoA_C41H74N7O17P3S => CoA_C21H36N7O16P3S + CO2_CO2 + 3-Docosanoyl-CoA  (cytosol)
   Genes: (PAS_chr3_0602) or (PAS_chr3_0236) or (PAS_chr3_1250)

11. 3-Docosanoyl-CoA reductase
   H+_H + NADPH_C21H30N7O17P3 + 3-Docosanoyl-CoA => NADP+_C21H28N7O17P3 + 3-Hydroxydocosanoyl-CoA  (cytosol)

12. 3-Hydroxydocosanoyl-CoA dehydrogenase
   3-Hydroxydocosanoyl-CoA => H2O_H2O + (2E)-Docosanoyl-CoA  (cytosol)
   Genes: PAS_chr3_0222

13. (2E)-Docosanoyl-CoA reductase
   H+_H + NADPH_C21H30N7O17P3 + (2E)-Docosanoyl-CoA => NADP+_C21H28N7O17P3 + Docosanoyl-CoA_C43H78N7O17P3S  (cytosol)
   Genes: PAS_chr4_0780

14. Eicosanoyl-CoA:malonyl-CoA C-acyltransferase
   Malonyl-CoA_C24H38N7O19P3S + Docosanoyl-CoA_C43H78N7O17P3S => CoA_C21H36N7O16P3S + CO2_CO2 + 3-Tetracosanoyl-CoA  (cytosol)
   Genes: (PAS_chr3_0602) or (PAS_chr3_0236) or (PAS_chr3_1250)

15. 3-Docosanoyl-CoA reductase
   H+_H + NADPH_C21H30N7O17P3 + 3-Hexacosanoyl-CoA => NADP+_C21H28N7O17P3 + 3-Hydroxyhexacosanoyl-CoA  (cytosol)

16. 3-Hydroxydocosanoyl-CoA dehydrogenase
   3-Hydroxyhexacosanoyl-CoA => H2O_H2O + (2E)-Hexacosanoyl-CoA  (cytosol)
   Genes: PAS_chr3_0222

17. (2E)-Docosanoyl-CoA reductase
   H+_H + NADPH_C21H30N7O17P3 + (2E)-Hexacosanoyl-CoA => NADP+_C21H28N7O17P3 + Hexacosanoyl-CoA  (cytosol)
   Genes: PAS_chr4_0780